Organism: Ruminiclostridium cellulolyticum (strain ATCC 35319 / DSM 5812 / JCM 6584 / H10) (Clostridium cellulolyticum)

Member: Pyridoxal 5'-phosphate synthase subunit PdxS, gene pdxS (Ccel_1858), UniProt B8I363, EC 4.3.3.6
  aldehydo-D-ribose 5-phosphate + D-glyceraldehyde 3-phosphate + L-glutamine = pyridoxal 5'-phosphate + L-glutamate + phosphate + 3 H2O + H(+) [RHEA:31507]
  Evidence for the pathway: by sequence model
Member: Pyridoxal 5'-phosphate synthase subunit PdxT, gene pdxT (Ccel_1859), UniProt B8I364, EC 4.3.3.6, 3.5.1.2
  aldehydo-D-ribose 5-phosphate + D-glyceraldehyde 3-phosphate + L-glutamine = pyridoxal 5'-phosphate + L-glutamate + phosphate + 3 H2O + H(+) [RHEA:31507]
  L-glutamine + H2O = L-glutamate + NH4(+) [RHEA:15889]
  Function: Catalyzes the hydrolysis of glutamine to glutamate and ammonia as part of the biosynthesis of pyridoxal 5'-phosphate. The resulting ammonia molecule is channeled to the active site of PdxS.
  Evidence for the pathway: by sequence model

Pathway: pyridoxal 5'-phosphate biosynthesis (cofactor biosynthesis) in Ruminiclostridium cellulolyticum (strain ATCC 35319 / DSM 5812 / JCM 6584 / H10) (Clostridium cellulolyticum).
